Pathway figure: Core molecular net words identified by IPA
Paper: Hypobaric hypoxia preconditioning protects against hypothalamic neuron apoptosis in heat-exposed rats by reversing hypothalamic overexpression of matrix metalloproteinase-9 and ischemia. Chien-Ming Chao, et al. Int J Med Sci. 2020;17(17):2622-2634. PMC7645337, F7
Automatic matches of the figure's words to Homo sapiens gene names (unchecked): EPO, HK2, CTSA, HNF4A, HMOX1, ARNT, JUN, HIF1A

Caption: Core molecular net words identified by IPA. The altered genes are involved in biological functions associated with HIF-1α signaling (A). The red nodes and lines indicate the heat shock protein (HSP)70/HIF-1α/HMOX1 (or HO-1)/MMP-9 cell death pathway might be involved in the present results. (B) A flowchart of the proposed pathogenic mechanism of heatstroke in rats. Rodents subjected to heatstroke (evidenced by excessive hyperthermia and hypotension) exhibit higher levels of cellular ischemia and damage markers (e.g., MMP-9) in the hypothalamus, which leads to hypothalamic neuronal degeneration and apoptosis (I). Based on the core molecular net words identified by IPA shown in (B), HHP may attenuate heat-induced hypothalamic degeneration and apoptosis via the HSP70 (or HSP72)/HIF-1α/HO-1/MMP-9 pathways (II). (+), upregulation; (-) downregulation. HHP might ameliorate hypothalamic overexpression of MMP-9 in heat-exposed animals by reducing hypotension (or increasing CBF) and/or by enhancing HSP-72/HIF-1α/HO-1 signaling.
